Bmpr2
Organism: Mus musculus
Protein name: Bone morphogenetic protein receptor type-2

Ligands in cell-cell communication lists:
- Bmp2 (Bone morphogenetic protein 2): listed by Baccin 2020, Cain 2020, CellTalkDB, ConnectomeDB2025, Ding 2016, NicheNet v1, OmniPath ligrecextra, Skelly 2018, Yuzwa 2016; inferred from the human pair; stimulation; Cytokine; secreted ligand; curators' verdict: correct; PMID 10712517, 10880444, 21702718, 7791754, 18342887, 10880440, 11263668, 17295905, 16446785, 25938661, 23180781, 23331499, 24337809
- Bmp4 (Bone morphogenetic protein 4): listed by Baccin 2020, Cain 2020, CellTalkDB, ConnectomeDB2025, Ding 2016, NicheNet v1, OmniPath ligrecextra, Skelly 2018, Yuzwa 2016; inferred from the human pair; stimulation; Cytokine; secreted ligand; curators' verdict: correct; PMID 17472960, 28126904, 7644468, 7673243, 8006002, 21071413, 16446785, 8702914, 12045205, 23331499
- Bmp6 (Bone morphogenetic protein 6): listed by Baccin 2020, Cain 2020, CellTalkDB, ConnectomeDB2025, Ding 2016, NicheNet v1, OmniPath ligrecextra, Skelly 2018, Yuzwa 2016; inferred from the human pair; stimulation; Cytokine; secreted ligand; curators' verdict: not expressed; PMID 23433114, 10504300, 11401330, 16446785, 23331499, 21071413
- Bmp7 (Bone morphogenetic protein 7): listed by Baccin 2020, Cain 2020, CellTalkDB, ConnectomeDB2025, Ding 2016, NicheNet v1, OmniPath ligrecextra, Skelly 2018, Yuzwa 2016; inferred from the human pair; stimulation; Cytokine; secreted ligand; curators' verdict: correct; PMID 11044210, 35643319, 7791754, 7644468, 18342887, 16446785, 23331499
- Gdf9 (Growth/differentiation factor 9): listed by Baccin 2020, Cain 2020, CellTalkDB, ConnectomeDB2025, Ding 2016, NicheNet v1, OmniPath ligrecextra, Skelly 2018, Yuzwa 2016; inferred from the human pair; stimulation; Cytokine; secreted ligand; curators' verdict: not expressed; PMID 12135884
- Bmp10 (Bone morphogenetic protein 10): listed by Baccin 2020, Cain 2020, CellTalkDB, ConnectomeDB2025, Ding 2016, NicheNet v1, OmniPath ligrecextra, Skelly 2018; inferred from the human pair; stimulation; Cytokine; secreted ligand; curators' verdict: not expressed; PMID 16603567, 16049014, 22718755, 35643319, 15621726, 35504921
- Bmp15 (Bone morphogenetic protein 15): listed by Baccin 2020, Cain 2020, CellTalkDB, ConnectomeDB2025, Ding 2016, NicheNet v1, OmniPath ligrecextra, Skelly 2018; inferred from the human pair; stimulation; Cytokine; secreted ligand; curators' verdict: not expressed; PMID 18633140, 22294741, 12419820, 35643319, 16446785, 23331499, 15621726
- Gdf2 (Growth/differentiation factor 2): listed by Baccin 2020, Cain 2020, CellTalkDB, ConnectomeDB2025, Ding 2016, NicheNet v1, OmniPath ligrecextra, Skelly 2018; inferred from the human pair; predicted; stimulation; Cytokine; secreted ligand; curators' verdict: not expressed; PMID 28646109, 15851468, 17311849, 22718755
- Gdf5 (Growth/differentiation factor 5): listed by Baccin 2020, Cain 2020, CellTalkDB, ConnectomeDB2025, NicheNet v1, OmniPath ligrecextra, Skelly 2018, Yuzwa 2016; inferred from the human pair; stimulation; Cytokine; secreted ligand; curators' verdict: not expressed; PMID 2417380, 9125848, 8702914, 9525338, 18342887, 19229295, 16446785, 23180781, 23331499
- Gdf6 (Growth/differentiation factor 6): listed by Baccin 2020, Cain 2020, CellTalkDB, ConnectomeDB2025, NicheNet v1, OmniPath ligrecextra, Skelly 2018, Yuzwa 2016; inferred from the human pair; stimulation; Cytokine; secreted ligand; curators' verdict: not expressed; PMID 23527555, 16049014, 21702718, 9525338, 16446785, 23331499, 18988627
- Gdf7 (Growth/differentiation factor 7): listed by Baccin 2020, Cain 2020, CellTalkDB, ConnectomeDB2025, NicheNet v1, OmniPath ligrecextra, Skelly 2018; inferred from the human pair; stimulation; Cytokine; secreted ligand; curators' verdict: not expressed; PMID 16603567, 16049014, 21702718
- Bmp5 (Bone morphogenetic protein 5): listed by Cain 2020, CellTalkDB, Ding 2016, NicheNet v1, OmniPath ligrecextra, Skelly 2018; stimulation; PMID 15621726
- Bmp3 (Bone morphogenetic protein 3): listed by Cain 2020, Ding 2016, LIANA mouse consensus, NicheNet v1, Skelly 2018
- Fst (Follistatin): listed by Cain 2020, LIANA mouse consensus, OmniPath ligrecextra, Skelly 2018; PMID 32196115
- Rgma (Repulsive guidance molecule A): listed by Cain 2020, LIANA mouse consensus, OmniPath ligrecextra, Skelly 2018; PMID 32196115
- Rgmb (Repulsive guidance molecule B): listed by Cain 2020, LIANA mouse consensus, OmniPath ligrecextra, Skelly 2018; PMID 32196115
- Bmp8a (Bone morphogenetic protein 8A): listed by CellTalkDB, Ding 2016, OmniPath ligrecextra; stimulation; PMID 28465413
- C4bp: listed by Baccin 2020, Cain 2020, Skelly 2018; secreted ligand; curators' verdict: not expressed; PMID 15188402
- Bmp8b (Bone morphogenetic protein 8B): listed by Cain 2020, CellTalkDB; PMID 28465413
- Gdf1 (Embryonic growth/differentiation factor 1): listed by LIANA mouse consensus, OmniPath ligrecextra; stimulation; PMID 28955827
- Gdf10 (Growth/differentiation factor 10): listed by LIANA mouse consensus, OmniPath ligrecextra; stimulation; PMID 27252362
- Gdf11 (Growth/differentiation factor 11): listed by LIANA mouse consensus, OmniPath ligrecextra; PMID 32196115
- A0A0G2JEU2: listed by OmniPath ligrecextra; PMID 27252362
- Bmp1 (Bone morphogenetic protein 1): listed by LIANA mouse consensus
- C4bpa (C4b-binding protein): listed by OmniPath ligrecextra; PMID 15188402
- Gdf3 (Growth/differentiation factor 3): listed by OmniPath ligrecextra; stimulation
- Inhba (Inhibin beta A chain): listed by ConnectomeDB2025; inferred from the human pair; PMID 12493742, 35643319
- Inhbb (Inhibin beta B chain): listed by ConnectomeDB2025; inferred from the human pair; PMID 28126904, 35643319
- Nodal (Nodal): listed by ConnectomeDB2025; inferred from the human pair; PMID 35643319